(E)-4-((2-N-(4-methoxybenzenesulfonyl)amino)stilbazole)1-oxide
Homo sapiens, Comparative Toxicogenomics Database, MeSH C479799

(E)-4-((2-N-(4-methoxybenzenesulfonyl)amino)stilbazole)1-oxide results in decreased expression of mRNA:
- BIRC5, CALCOCO2, CCNG2, CLGN, CRKL, EEF1A1, EPS15, GADD45A, GDF15, GRB10, H4C15, HGF, LDHA, MAPK9, PCDH1, POSTN, POU2F2, RAP1A, RHOD, SPTA1, SUPT20H, TERT, TOP2A, VEGFA (PMID 15528975)

(E)-4-((2-N-(4-methoxybenzenesulfonyl)amino)stilbazole)1-oxide results in increased expression of mRNA:
- BTG2, CCN2, CDKN1A, CPNE5, EGR1, GDF15, TIMP1, TP53I3 (PMID 15528975)
